EC 3.4.23.20: penicillopepsin

Reaction catalysed:
- Hydrolysis of proteins with broad specificity similar to that of pepsin A, preferring hydrophobic residues at P1 and P1', but also cleaving 20-Gly-|-Glu-21 in the B chain of insulin. Clots milk, and activates trypsinogen
Other names: Penicillium janthinellum aspartic protease; peptidase A
Comments:
- From the imperfect fungus Penicillium janthinellum.
- Closely related enzymes have been isolated from P.roqueforti and P.duponti.
- Belongs to peptidase family A1.
- Formerly EC 3.4.4.17, EC 3.4.23.6 and EC 3.4.23.7.
Class: Hydrolases (EC 3.-.-.-) > Acting on peptide bonds (peptidases) (EC 3.4.-.-) > Aspartic endopeptidases (EC 3.4.23.-)

Swiss-Prot proteins (6 in 4 organisms):
- Penicillium janthinellum (Penicillium vitale): P00798, pepA (P78735), pepB (Q9HEZ3)
- Penicillium roqueforti: aspA (Q01972)
- Penicillium rubens (strain ATCC 28089 / DSM 1075 / NRRL 1951 / Wisconsin 54-1255) (Penicillium chrysogenum): pepA (B6HL60)
- Talaromyces stipitatus (strain ATCC 10500 / CBS 375.48 / QM 6759 / NRRL 1006) (Penicillium stipitatum): pepA (B8MF81)
